Compound: N,N'-Diacetyl-alpha-D-bacillosaminyldiphospho-tritrans,heptacis-undecaprenol
KEGG compound C20421

## Properties
  Formula: C65H108N2O11P2
  Exact mass: 1154.7428
  Mol weight: 1155.5073

## Reactions
  UDP-N,N'-diacetylbacillosamine + tritrans,heptacis-Undecaprenyl phosphate <=> UMP + N,N'-Diacetyl-alpha-D-bacillosaminyldiphospho-tritrans,heptacis-undecaprenol (R10184, EC 2.7.8.36)
  UDP-N-acetyl-D-galactosamine + N,N'-Diacetyl-alpha-D-bacillosaminyldiphospho-tritrans,heptacis-undecaprenol <=> UDP + N-Acetyl-D-galactosaminyl-alpha-(1->3)-N,N'-diacetyl-alpha-D-bacillosaminyldiphospho-tritrans,heptacis-undecaprenol (R10188, EC 2.4.1.290)

## Cross-references
  PubChem: 163312158
